# Deoxyuridine 5'-triphosphate nucleotidohydrolase (DUT1, YBR252W, UniProt P33317); also called dUTPase, dUTP pyrophosphatase

Organism: Saccharomyces cerevisiae S288C
EC: 3.6.1.23
Location: Cytoplasmic
General function: Involved in hydrolase activity
Specific function: This enzyme is involved in nucleotide metabolism:it produces dUMP, the immediate precursor of thymidine nucleotides and it decreases the intracellular concentration of dUTP so that uracil cannot be incorporated into DNA

## Pathways
Pyrimidine metabolism (PW002469); Pyrimidine metabolism (ec00240)

## Reactions
Deoxyuridine triphosphate + water => Pyrophosphate + dUMP + hydron

## Metabolites
Deoxyuridine triphosphate; Pyrophosphate; dUMP; hydron; water

## Gene Ontology
Function: hydrolase activity; hydrolase activity, acting on acid anhydrides; hydrolase activity, acting on acid anhydrides, in phosphorus-containing anhydrides; pyrophosphatase activity; nucleoside-triphosphate diphosphatase activity; dUTP diphosphatase activity; catalytic activity
Process: nucleotide metabolic process; pyrimidine nucleotide metabolic process; pyrimidine nucleoside triphosphate metabolic process; metabolic process; pyrimidine deoxyribonucleoside triphosphate metabolic process; nitrogen compound metabolic process; dUTP metabolic process; cellular nitrogen compound metabolic process; nucleobase, nucleoside, nucleotide and nucleic acid metabolic process; nucleobase, nucleoside and nucleotide metabolic process; nucleoside phosphate metabolic process

## References
PMID 8223452, PMID 8256522, PMID 7813418, PMID 17322287, PMID 14562106, PMID 17563356, PMID 18407956